Reaction: 1,2-Diacyl-sn-glycerol(16:1(9Z)/16:0) + Digalactosyl-diacylglycerol(18:1(9Z)/16:2(9Z,12Z)) = 1,2-Diacyl-3-O-galactosyl-sn-glycerol(16:1(9Z)/16:0) + 1,2-Diacyl-3-O-galactosyl-sn-glycerol(18:1(9Z)/16:2(9Z,12Z))
Not balanced or not checked.
Compounds:
- 1,2-Diacyl-sn-glycerol(16:1(9Z)/16:0) (MNXM1091520; biggM:12dgr1619Z160)
- Digalactosyl-diacylglycerol(18:1(9Z)/16:2(9Z,12Z)) (MNXM1092841; biggM:dgdg1819Z162n4)
- 1,2-Diacyl-3-O-galactosyl-sn-glycerol(16:1(9Z)/16:0) (MNXM1093366; biggM:mgdg1619Z160)
- 1,2-Diacyl-3-O-galactosyl-sn-glycerol(18:1(9Z)/16:2(9Z,12Z)) (MNXM1093374; biggM:mgdg1819Z162n4)

The same reaction in each source database:
- BiGG: 1,2-Diacyl-sn-glycerol(16:1(9Z)/16:0) + Digalactosyl-diacylglycerol(18:1(9Z)/16:2(9Z,12Z)) = 1,2-Diacyl-3-O-galactosyl-sn-glycerol(16:1(9Z)/16:0) + 1,2-Diacyl-3-O-galactosyl-sn-glycerol(18:1(9Z)/16:2(9Z,12Z))

Names: Galactolipid galactosyltransferase(18:1(9Z)/16:2(9Z,12Z))

Source identifiers: BiGG GGGT_OLE_HDDE_3_h
MetaNetX MNXR157691
